Candidate Homo sapiens genes, from OCR of the figure and alias matching: BAK1, BIN2

Caption: A simplified model for BR interaction with the innate immunity pathways in plants. The BR signaling pathway (far left) has crosstalk with different MTI or PTI pathways at multiple levels (receptor, cytoplasmic, or transcriptional). The crosstalk is either BAK1-dependent (flg22- or elf18-triggered immunity) or independent (chitin-triggered immunity), and MTI/PTI triggered by different MAMPs/PAMPs converge on similar downstream signaling events, including the formation of MAPK cascades, activation of transcription factors, and defense-related gene expression, among others. Please note that the two RLCKs, BIK1 and BSK1, directly connect the FLS2-BAK1 and/or ERF-BAK1 receptor complex to the downstream MAPK components, and that the two homologous transcription factors BZR1 and BES1 play distinct roles in flg22-triggered bacteria defense. BZR1 inhibits plant immunity by suppressing the defense-related gene expression, whereas BES1 enhances plant immunity by promoting MYB30-mediated signaling pathways. Whether BZR1 and BES1 play different roles in regulating the trade-offs between growth and immunity under different environmental conditions needs further studies to elucidate. CERK1, chitin-elicitor receptor kinase 1; FLS2, FLAGELLIN SENSITIVE 2; ERF, elongation factor-TU (EF-Tu) RECEPTOR; LYK5, lysin motif receptor kinase 5; MTI: MAMP-triggered immunity; PTI: PAMP-triggered immunity; MAMP: microbe-associated molecular patterns; PAMP: pathogen-associated molecular patterns; MAPK: mitogen-activated protein kinase; RLCK: receptor-like cytoplasmic kinase.
Paper: Brassinosteroid Signaling in Plant–Microbe Interactions. Mei-Hui Yu, et al. Int J Mol Sci. 2018 Dec;19(12):4091. PMC6320871, F1
Pathway figure: A simplified model for BR interaction with the innate immunity pathways in plants
